Organism: Methanococcoides burtonii (strain DSM 6242 / NBRC 107633 / OCM 468 / ACE-M)

Sub-pathway: AMP from ADP
Step 1 of 1: Adenylate kinase, gene adk (Mbur_0025), UniProt Q12ZS7, EC 2.7.4.3
  AMP + ATP = 2 ADP [RHEA:12973]
  Location: Cytoplasm
  Function: Catalyzes the reversible transfer of the terminal phosphate group between ATP and AMP. Plays an important role in cellular energy homeostasis and in adenine nucleotide metabolism.
  Evidence for the pathway: by sequence model

Pathway: AMP biosynthesis via salvage pathway (purine metabolism) in Methanococcoides burtonii (strain DSM 6242 / NBRC 107633 / OCM 468 / ACE-M).
